Caption: The biosynthetic pathways for Chls and BChls, including the routes (in grey) from uroporphyrinogen III leading to vitamin B12, siroheme, cofactor F430, heme b and heme d1. The steps from uroporphyrinogen III then lead to PPIX, the precursor of hemes a, b, c, d and o, and the bilins (also in grey). Insertion of Mg into the protoporphyrin macrocycle commits this part of tetrapyrrole metabolism to the biosynthesis of BChls and Chls
Paper: The structural chemistry and biosynthesis of chlorophylls. C. Neil Hunter, et al. RSC Chem Biol. 2026 Jun 25;7(7). PMC13297055, F3
Pathway figure: Structural chemistry and biosynthesis of chlorophylls
